Subunit: RALGAPB
Organism: Homo sapiens

Complexes listed under this subunit:
1. RalGAP1: RALGAPA1, RALGAPB [SIGNOR]